# Levocarnitine
KEGG drug group DG00143

Members
- D02176  Levocarnitine (JAN/USP/INN)  <JP/US>
- D02030  Levocarnitine chloride (JAN)
- D04713  Levocarnitine propionate hydrochloride (USAN)

Comment
- ATC code: A16AA01
